Participants:
- bilirubin IXbeta [bilirubin IXβ(2−)]: CHEBI:228295; formula C33H34N4O6, charge -2; SMILES C=CC1=C(C)/C(=C/c2[nH]c(Cc3[nH]c(/C=C4\NC(=O)C(C)=C4CCC(=O)[O-])c(CCC(=O)[O-])c3C)c(C)c2C=C)NC1=O
- NADP(+) [NADP(3−)]: CHEBI:58349; formula C21H25N7O17P3, charge -3; SMILES NC(=O)c1ccc[n+]([C@@H]2O[C@H](COP(=O)([O-])OP(=O)([O-])OC[C@H]3O[C@@H](n4cnc5c(N)ncnc54)[C@H](OP(=O)([O-])[O-])[C@@H]3O)[C@@H](O)[C@H]2O)c1
- biliverdin IXbeta [biliverdin β(2−)]: CHEBI:136509; formula C33H32N4O6, charge -2; SMILES C=CC1=C(C)/C(=C/c2[nH]c(/C=C3\N=C(/C=C4\NC(=O)C(C)=C4CCC(=O)[O-])C(CCC(=O)[O-])=C3C)c(C)c2C=C)NC1=O
- NADPH [NADPH(4−)]: CHEBI:57783; formula C21H26N7O17P3, charge -4; SMILES NC(=O)C1=CN([C@@H]2O[C@H](COP(=O)([O-])OP(=O)([O-])OC[C@H]3O[C@@H](n4cnc5c(N)ncnc54)[C@H](OP(=O)([O-])[O-])[C@@H]3O)[C@@H](O)[C@H]2O)C=CC1
- H(+) [hydron]: CHEBI:15378; formula H, charge 1; SMILES [H+]
Reaction SMILES (left to right): C=CC1=C(/C=C2\NC(=O)C(C=C)=C2C)NC(CC2=C(C)C(CCC(=O)[O-])=C(/C=C3\NC(=O)C(C)=C3CCC(=O)[O-])N2)=C1C.NC(=O)C1=CC=C[N+]([C@@H]2O[C@H](COP(=O)([O-])OP(=O)([O-])OC[C@H]3O[C@@H](N4C=NC5=C4N=CN=C5N)[C@H](OP(=O)([O-])[O-])[C@@H]3O)[C@@H](O)[C@H]2O)=C1>>C=CC1=C(/C=C2\NC(=O)C(C=C)=C2C)NC(/C=C2\N=C(/C=C3\NC(=O)C(C)=C3CCC(=O)[O-])C(CCC(=O)[O-])=C2C)=C1C.NC(=O)C1=CN([C@@H]2O[C@H](COP(=O)([O-])OP(=O)([O-])OC[C@H]3O[C@@H](N4C=NC5=C4N=CN=C5N)[C@H](OP(=O)([O-])[O-])[C@@H]3O)[C@@H](O)[C@H]2O)C=CC1.[H+]
Status: approved, chemically balanced.

Enzymes curated in Swiss-Prot (4 proteins, 4 organisms):
- Homo sapiens (Human): BLVRB, Flavin reductase (NADPH) (P30043; physiological direction right-to-left; experimental; PMID:10858451, PMID:18241201, PMID:7929092)
- Aquarana catesbeiana (American bullfrog) (Rana catesbeiana): BLVRB, Flavin reductase (NADPH) (P55736; physiological direction right-to-left; by similarity)
- Bos taurus (Bovine): BLVRB, Flavin reductase (NADPH) (P52556; physiological direction right-to-left; by similarity)
- Mus musculus (Mouse): Blvrb, Flavin reductase (NADPH) (Q923D2; physiological direction right-to-left; by similarity)

Literature: PMID:18241201, PMID:11224564, PMID:10858451

These participants make up RHEA:78395: bilirubin IXbeta + NADP(+) = biliverdin IXbeta + NADPH + H(+)
